ARSA: innate immunity interactions
Curated in InnateDB. Organism: Homo sapiens.

TRIP13 interacts with ARSA (physical association). two hybrid, PMID 21516116; two hybrid, PMID 25416956